Pathway figure: A proposed working model for PCAF-mediated ubiquitination of AE1 that connects to the PCAF-p16-CDK4 pathway in GC cells
Paper: PCAF acts as a gastric cancer suppressor through a novel PCAF-p16-CDK4 axis. Hong-Jun Fei, et al. Am J Cancer Res. 2016;6(12):2772-2786. PMC5199753, F8

Caption: A proposed working model for PCAF-mediated ubiquitination of AE1 that connects to the PCAF-p16-CDK4 pathway in GC cells. In the presence of lower pH or IFN-γ stimuli, PCAF expression in GC cells is upregulated. This elevation in PCAF levels promotes an AE1-PCAF interaction and ubiquitin-mediated degradation of AE1. Meanwhile, PCAF could also interact with p16 to upregulate its expression, and promote p16 nuclear translocation. Once in the nucleus, p16 can compete with Cyclin D1 for binding to CDK4, which leads to cell cycle arrest and inhibition of GC proliferation.
